Curated chemical-gene interactions, Comparative Toxicogenomics Database
Organism: Homo sapiens

The compound results in increased expression of protein:
- KLK3 (PMID 11580929)

Interactions in context:
- the compound inhibits the reaction [[Dexamethasone co-treated with Rosiglitazone co-treated with 1-Methyl-3-isobutylxanthine co-treated with INS protein] results in increased expression of and results in increased secretion of ADIPOQ protein] (PMID 29782964)
- 17 alpha-Hydroxyprogesterone Caproate inhibits the reaction [[6-fluorotestosterone co-treated with the compound] binds to and results in increased activity of AR protein] (PMID 33049310)
- 17-alpha-Hydroxyprogesterone inhibits the reaction [[6-fluorotestosterone co-treated with the compound] binds to and results in increased activity of AR protein] (PMID 33049310)
- 1-hydroxypyrene inhibits the reaction [[6-fluorotestosterone co-treated with the compound] binds to and results in increased activity of AR protein] (PMID 33049310)
- 2,2',4,4'-tetrahydroxybenzophenone inhibits the reaction [[6-fluorotestosterone co-treated with the compound] binds to and results in increased activity of AR protein] (PMID 33049310)
- 2,2-bis(4-hydroxyphenyl)-1,1,1-trichloroethane inhibits the reaction [[6-fluorotestosterone co-treated with the compound] binds to and results in increased activity of AR protein] (PMID 33049310)
- 2,2'-bisphenol F inhibits the reaction [[6-fluorotestosterone co-treated with the compound] binds to and results in increased activity of AR protein] (PMID 33049310)
- 2,2'-dihydroxy-6,6'-dinaphthyldisulfide inhibits the reaction [[6-fluorotestosterone co-treated with the compound] binds to and results in increased activity of AR protein] (PMID 33049310)
- 2,4,6-triiodophenol inhibits the reaction [[6-fluorotestosterone co-treated with the compound] binds to and results in increased activity of AR protein] (PMID 33049310)
- 2,5-di-tert-butylhydroquinone inhibits the reaction [[6-fluorotestosterone co-treated with the compound] binds to and results in increased activity of AR protein] (PMID 33049310)
- 2-chloro-4-phenylphenol inhibits the reaction [[6-fluorotestosterone co-treated with the compound] binds to and results in increased activity of AR protein] (PMID 33049310)
- 2-tert-butylhydroquinone inhibits the reaction [[6-fluorotestosterone co-treated with the compound] binds to and results in increased activity of AR protein] (PMID 33049310)
- 2-tolidine inhibits the reaction [[6-fluorotestosterone co-treated with the compound] binds to and results in increased activity of AR protein] (PMID 33049310)
- 3-iodo-2-propynylbutylcarbamate inhibits the reaction [[6-fluorotestosterone co-treated with the compound] binds to and results in increased activity of AR protein] (PMID 33049310)
- 3-phenoxybenzylalcohol inhibits the reaction [[6-fluorotestosterone co-treated with the compound] binds to and results in increased activity of AR protein] (PMID 33049310)
- 4,4'-dichlorodiphenyl sulfone inhibits the reaction [[6-fluorotestosterone co-treated with the compound] binds to and results in increased activity of AR protein] (PMID 33049310)
- 4-cumylphenol inhibits the reaction [[6-fluorotestosterone co-treated with the compound] binds to and results in increased activity of AR protein] (PMID 33049310)
- 4-phenylphenol inhibits the reaction [[6-fluorotestosterone co-treated with the compound] binds to and results in increased activity of AR protein] (PMID 33049310)
- 4-tert-octylphenol inhibits the reaction [[6-fluorotestosterone co-treated with the compound] binds to and results in increased activity of AR protein] (PMID 33049310)
- [6-fluorotestosterone co-treated with the compound] binds to and results in increased activity of AR protein (PMID 33049310)
- 7-dimethylamino-4-methylcoumarin inhibits the reaction [[6-fluorotestosterone co-treated with the compound] binds to and results in increased activity of AR protein] (PMID 33049310)
- 9,10-Dimethyl-1,2-benzanthracene inhibits the reaction [[6-fluorotestosterone co-treated with the compound] binds to and results in increased activity of AR protein] (PMID 33049310)
- 9-phenanthrol inhibits the reaction [[6-fluorotestosterone co-treated with the compound] binds to and results in increased activity of AR protein] (PMID 33049310)
- acetochlor inhibits the reaction [[6-fluorotestosterone co-treated with the compound] binds to and results in increased activity of AR protein] (PMID 33049310)
- acetyl methyl tetramethyl tetralin inhibits the reaction [[6-fluorotestosterone co-treated with the compound] binds to and results in increased activity of AR protein] (PMID 33049310)
- afimoxifene inhibits the reaction [[6-fluorotestosterone co-treated with the compound] binds to and results in increased activity of AR protein] (PMID 33049310)
- alpha-isomethylionone inhibits the reaction [[6-fluorotestosterone co-treated with the compound] binds to and results in increased activity of AR protein] (PMID 33049310)
- Apigenin inhibits the reaction [[6-fluorotestosterone co-treated with the compound] binds to and results in increased activity of AR protein] (PMID 33049310)
- atraric acid inhibits the reaction [[6-fluorotestosterone co-treated with the compound] binds to and results in increased activity of AR protein] (PMID 33049310)
- Azinphosmethyl inhibits the reaction [[6-fluorotestosterone co-treated with the compound] binds to and results in increased activity of AR protein] (PMID 33049310)
- bicalutamide inhibits the reaction [[6-fluorotestosterone co-treated with the compound] binds to and results in increased activity of AR protein] (PMID 33049310)
- bisphenol AF inhibits the reaction [[6-fluorotestosterone co-treated with the compound] binds to and results in increased activity of AR protein] (PMID 33049310)
- bisphenol A inhibits the reaction [[6-fluorotestosterone co-treated with the compound] binds to and results in increased activity of AR protein] (PMID 33049310)
- bromadiolone inhibits the reaction [[6-fluorotestosterone co-treated with the compound] binds to and results in increased activity of AR protein] (PMID 33049310)
- bromuconazole inhibits the reaction [[6-fluorotestosterone co-treated with the compound] binds to and results in increased activity of AR protein] (PMID 33049310)
- butylbenzyl phthalate inhibits the reaction [[6-fluorotestosterone co-treated with the compound] binds to and results in increased activity of AR protein] (PMID 33049310)
- butylphen inhibits the reaction [[6-fluorotestosterone co-treated with the compound] binds to and results in increased activity of AR protein] (PMID 33049310)
- Chlordecone inhibits the reaction [[6-fluorotestosterone co-treated with the compound] binds to and results in increased activity of AR protein] (PMID 33049310)
- chlorobenzilate inhibits the reaction [[6-fluorotestosterone co-treated with the compound] binds to and results in increased activity of AR protein] (PMID 33049310)
- chloroxylenol inhibits the reaction [[6-fluorotestosterone co-treated with the compound] binds to and results in increased activity of AR protein] (PMID 33049310)
- Clomiphene inhibits the reaction [[6-fluorotestosterone co-treated with the compound] binds to and results in increased activity of AR protein] (PMID 33049310)
- clorophene inhibits the reaction [[6-fluorotestosterone co-treated with the compound] binds to and results in increased activity of AR protein] (PMID 33049310)
- Coumaphos inhibits the reaction [[6-fluorotestosterone co-treated with the compound] binds to and results in increased activity of AR protein] (PMID 33049310)
- Cyproterone Acetate inhibits the reaction [[6-fluorotestosterone co-treated with the compound] binds to and results in increased activity of AR protein] (PMID 33049310)
- d,d-T80-prallethrin inhibits the reaction [[6-fluorotestosterone co-treated with the compound] binds to and results in increased activity of AR protein] (PMID 33049310)
- DDT inhibits the reaction [[6-fluorotestosterone co-treated with the compound] binds to and results in increased activity of AR protein] (PMID 33049310)
- Dehydroepiandrosterone inhibits the reaction [[6-fluorotestosterone co-treated with the compound] binds to and results in increased activity of AR protein] (PMID 33049310)
- devrinol inhibits the reaction [[6-fluorotestosterone co-treated with the compound] binds to and results in increased activity of AR protein] (PMID 33049310)
- diallyl phthalate inhibits the reaction [[6-fluorotestosterone co-treated with the compound] binds to and results in increased activity of AR protein] (PMID 33049310)
- Dibutyl Phthalate inhibits the reaction [[6-fluorotestosterone co-treated with the compound] binds to and results in increased activity of AR protein] (PMID 33049310)
- Dichlorodiphenyldichloroethane inhibits the reaction [[6-fluorotestosterone co-treated with the compound] binds to and results in increased activity of AR protein] (PMID 33049310)
- Dichlorodiphenyl Dichloroethylene inhibits the reaction [[6-fluorotestosterone co-treated with the compound] binds to and results in increased activity of AR protein] (PMID 33049310)
- dicloran inhibits the reaction [[6-fluorotestosterone co-treated with the compound] binds to and results in increased activity of AR protein] (PMID 33049310)
- dimethomorph inhibits the reaction [[6-fluorotestosterone co-treated with the compound] binds to and results in increased activity of AR protein] (PMID 33049310)
- diniconazole inhibits the reaction [[6-fluorotestosterone co-treated with the compound] binds to and results in increased activity of AR protein] (PMID 33049310)
- di-n-pentyl phthalate inhibits the reaction [[6-fluorotestosterone co-treated with the compound] binds to and results in increased activity of AR protein] (PMID 33049310)
- Disulfiram inhibits the reaction [[6-fluorotestosterone co-treated with the compound] binds to and results in increased activity of AR protein] (PMID 33049310)
- dithiopyr inhibits the reaction [[6-fluorotestosterone co-treated with the compound] binds to and results in increased activity of AR protein] (PMID 33049310)
- Diuron inhibits the reaction [[6-fluorotestosterone co-treated with the compound] binds to and results in increased activity of AR protein] (PMID 33049310)
- Endosulfan inhibits the reaction [[6-fluorotestosterone co-treated with the compound] binds to and results in increased activity of AR protein] (PMID 33049310)
- enilconazole inhibits the reaction [[6-fluorotestosterone co-treated with the compound] binds to and results in increased activity of AR protein] (PMID 33049310)
- Equilin inhibits the reaction [[6-fluorotestosterone co-treated with the compound] binds to and results in increased activity of AR protein] (PMID 33049310)
- Estrone inhibits the reaction [[6-fluorotestosterone co-treated with the compound] binds to and results in increased activity of AR protein] (PMID 33049310)
- ethafluralin inhibits the reaction [[6-fluorotestosterone co-treated with the compound] binds to and results in increased activity of AR protein] (PMID 33049310)
- Ethinyl Estradiol inhibits the reaction [[6-fluorotestosterone co-treated with the compound] binds to and results in increased activity of AR protein] (PMID 33049310)
- fenamiphos inhibits the reaction [[6-fluorotestosterone co-treated with the compound] binds to and results in increased activity of AR protein] (PMID 33049310)
- fenarimol inhibits the reaction [[6-fluorotestosterone co-treated with the compound] binds to and results in increased activity of AR protein] (PMID 33049310)
- Fenitrothion inhibits the reaction [[6-fluorotestosterone co-treated with the compound] binds to and results in increased activity of AR protein] (PMID 33049310)
- Fenthion inhibits the reaction [[6-fluorotestosterone co-treated with the compound] binds to and results in increased activity of AR protein] (PMID 33049310)
- Finasteride inhibits the reaction [[6-fluorotestosterone co-treated with the compound] binds to and results in increased activity of AR protein] (PMID 33049310)
- fludioxonil inhibits the reaction [[6-fluorotestosterone co-treated with the compound] binds to and results in increased activity of AR protein] (PMID 33049310)
- flumetralin inhibits the reaction [[6-fluorotestosterone co-treated with the compound] binds to and results in increased activity of AR protein] (PMID 33049310)
- fluoranthene inhibits the reaction [[6-fluorotestosterone co-treated with the compound] binds to and results in increased activity of AR protein] (PMID 33049310)
- Flutamide inhibits the reaction [[6-fluorotestosterone co-treated with the compound] binds to and results in increased activity of AR protein] (PMID 33049310)
- Genistein inhibits the reaction [[6-fluorotestosterone co-treated with the compound] binds to and results in increased activity of AR protein] (PMID 33049310)
- Hexestrol inhibits the reaction [[6-fluorotestosterone co-treated with the compound] binds to and results in increased activity of AR protein] (PMID 33049310)
- hydroxyflutamide inhibits the reaction [[6-fluorotestosterone co-treated with the compound] binds to and results in increased activity of AR protein] (PMID 33049310)
- iprodione inhibits the reaction [[6-fluorotestosterone co-treated with the compound] binds to and results in increased activity of AR protein] (PMID 33049310)
- Linuron inhibits the reaction [[6-fluorotestosterone co-treated with the compound] binds to and results in increased activity of AR protein] (PMID 33049310)
- Melengestrol Acetate inhibits the reaction [[6-fluorotestosterone co-treated with the compound] binds to and results in increased activity of AR protein] (PMID 33049310)
- Mestranol inhibits the reaction [[6-fluorotestosterone co-treated with the compound] binds to and results in increased activity of AR protein] (PMID 33049310)
- metconazole inhibits the reaction [[6-fluorotestosterone co-treated with the compound] binds to and results in increased activity of AR protein] (PMID 33049310)
- Methoxychlor inhibits the reaction [[6-fluorotestosterone co-treated with the compound] binds to and results in increased activity of AR protein] (PMID 33049310)
- Methyl Parathion inhibits the reaction [[6-fluorotestosterone co-treated with the compound] binds to and results in increased activity of AR protein] (PMID 33049310)
- metolachlor inhibits the reaction [[6-fluorotestosterone co-treated with the compound] binds to and results in increased activity of AR protein] (PMID 33049310)
- Mitotane inhibits the reaction [[6-fluorotestosterone co-treated with the compound] binds to and results in increased activity of AR protein] (PMID 33049310)
- N-(2-ethylhexyl)-5-norbornene-2,3-dicarboxamide inhibits the reaction [[6-fluorotestosterone co-treated with the compound] binds to and results in increased activity of AR protein] (PMID 33049310)
- nilutamide inhibits the reaction [[6-fluorotestosterone co-treated with the compound] binds to and results in increased activity of AR protein] (PMID 33049310)
- nitrofen inhibits the reaction [[6-fluorotestosterone co-treated with the compound] binds to and results in increased activity of AR protein] (PMID 33049310)
- nonylphenol inhibits the reaction [[6-fluorotestosterone co-treated with the compound] binds to and results in increased activity of AR protein] (PMID 33049310)
- the compound binds to and results in increased activity of AR protein (PMID 33049310)
- o,p'-DDT inhibits the reaction [[6-fluorotestosterone co-treated with the compound] binds to and results in increased activity of AR protein] (PMID 33049310)
- oryzalin inhibits the reaction [[6-fluorotestosterone co-treated with the compound] binds to and results in increased activity of AR protein] (PMID 33049310)
- oxybenzone inhibits the reaction [[6-fluorotestosterone co-treated with the compound] binds to and results in increased activity of AR protein] (PMID 33049310)
- pendimethalin inhibits the reaction [[6-fluorotestosterone co-treated with the compound] binds to and results in increased activity of AR protein] (PMID 33049310)
- phenanthrene inhibits the reaction [[6-fluorotestosterone co-treated with the compound] binds to and results in increased activity of AR protein] (PMID 33049310)
- phenothiazine inhibits the reaction [[6-fluorotestosterone co-treated with the compound] binds to and results in increased activity of AR protein] (PMID 33049310)
- phosalone inhibits the reaction [[6-fluorotestosterone co-treated with the compound] binds to and results in increased activity of AR protein] (PMID 33049310)
- phoxim inhibits the reaction [[6-fluorotestosterone co-treated with the compound] binds to and results in increased activity of AR protein] (PMID 33049310)
- prochloraz inhibits the reaction [[6-fluorotestosterone co-treated with the compound] binds to and results in increased activity of AR protein] (PMID 33049310)
- procymidone inhibits the reaction [[6-fluorotestosterone co-treated with the compound] binds to and results in increased activity of AR protein] (PMID 33049310)
- pronamide inhibits the reaction [[6-fluorotestosterone co-treated with the compound] binds to and results in increased activity of AR protein] (PMID 33049310)
- Propanil inhibits the reaction [[6-fluorotestosterone co-treated with the compound] binds to and results in increased activity of AR protein] (PMID 33049310)
- propiconazole inhibits the reaction [[6-fluorotestosterone co-treated with the compound] binds to and results in increased activity of AR protein] (PMID 33049310)
- propylparaben inhibits the reaction [[6-fluorotestosterone co-treated with the compound] binds to and results in increased activity of AR protein] (PMID 33049310)
- p-tert-amylphenol inhibits the reaction [[6-fluorotestosterone co-treated with the compound] binds to and results in increased activity of AR protein] (PMID 33049310)
- pyrene inhibits the reaction [[6-fluorotestosterone co-treated with the compound] binds to and results in increased activity of AR protein] (PMID 33049310)
- S-methyl benzo(1,2,3)thiadiazole-7-carbothioate inhibits the reaction [[6-fluorotestosterone co-treated with the compound] binds to and results in increased activity of AR protein] (PMID 33049310)
- Spironolactone inhibits the reaction [[6-fluorotestosterone co-treated with the compound] binds to and results in increased activity of AR protein] (PMID 33049310)
- tebuconazole inhibits the reaction [[6-fluorotestosterone co-treated with the compound] binds to and results in increased activity of AR protein] (PMID 33049310)
- Testosterone Propionate inhibits the reaction [[6-fluorotestosterone co-treated with the compound] binds to and results in increased activity of AR protein] (PMID 33049310)
- tetrabromobisphenol A inhibits the reaction [[6-fluorotestosterone co-treated with the compound] binds to and results in increased activity of AR protein] (PMID 33049310)
- tetrachlorodian inhibits the reaction [[6-fluorotestosterone co-treated with the compound] binds to and results in increased activity of AR protein] (PMID 33049310)
- Tetrachlorvinphos inhibits the reaction [[6-fluorotestosterone co-treated with the compound] binds to and results in increased activity of AR protein] (PMID 33049310)
- tri-(2-ethylhexyl)trimellitate inhibits the reaction [[6-fluorotestosterone co-treated with the compound] binds to and results in increased activity of AR protein] (PMID 33049310)
- tributyltin inhibits the reaction [[6-fluorotestosterone co-treated with the compound] binds to and results in increased activity of AR protein] (PMID 33049310)
- Triclosan inhibits the reaction [[6-fluorotestosterone co-treated with the compound] binds to and results in increased activity of AR protein] (PMID 33049310)
- triflumizol inhibits the reaction [[6-fluorotestosterone co-treated with the compound] binds to and results in increased activity of AR protein] (PMID 33049310)
- Trifluralin inhibits the reaction [[6-fluorotestosterone co-treated with the compound] binds to and results in increased activity of AR protein] (PMID 33049310)
- Triiodothyronine inhibits the reaction [[6-fluorotestosterone co-treated with the compound] binds to and results in increased activity of AR protein] (PMID 33049310)
- triphenyl phosphate inhibits the reaction [[6-fluorotestosterone co-treated with the compound] binds to and results in increased activity of AR protein] (PMID 33049310)
- triphenyltin chloride inhibits the reaction [[6-fluorotestosterone co-treated with the compound] binds to and results in increased activity of AR protein] (PMID 33049310)
- tris(1,3-dichloro-2-propyl)phosphate inhibits the reaction [[6-fluorotestosterone co-treated with the compound] binds to and results in increased activity of AR protein] (PMID 33049310)
- triticonazole inhibits the reaction [[6-fluorotestosterone co-treated with the compound] binds to and results in increased activity of AR protein] (PMID 33049310)
- Troglitazone inhibits the reaction [[6-fluorotestosterone co-treated with the compound] binds to and results in increased activity of AR protein] (PMID 33049310)
- vinclozolin inhibits the reaction [[6-fluorotestosterone co-treated with the compound] binds to and results in increased activity of AR protein] (PMID 33049310)
- the compound binds to and results in increased activity of ESR1 protein (PMID 33049310)
- [the compound co-treated with Rosiglitazone co-treated with 1-Methyl-3-isobutylxanthine co-treated with INS protein] results in increased expression of FABP4 protein (PMID 29782964)
- the compound inhibits the reaction [[Dexamethasone co-treated with Rosiglitazone co-treated with 1-Methyl-3-isobutylxanthine co-treated with INS protein] results in increased expression of FABP4 protein] (PMID 29782964)
- the compound binds to and results in increased activity of NR1I2 protein (PMID 33049310)

Effects on cell and tissue processes:
- the compound results in decreased mitotic cell cycle, in Breast, Cell Line, Tumor (PMID 3166028)
- [the compound co-treated with Rosiglitazone co-treated with 1-Methyl-3-isobutylxanthine co-treated with INS protein] results in increased negative regulation of fat cell differentiation, in Subcutaneous Fat, Stem Cells, Cells, Cultured (PMID 29782964)
- the compound inhibits the reaction [[Dexamethasone co-treated with Rosiglitazone co-treated with 1-Methyl-3-isobutylxanthine co-treated with INS protein] results in increased positive regulation of lipid storage], in Subcutaneous Fat, Stem Cells, Cells, Cultured (PMID 29782964)

Compound: Norgestrel (MeSH D009644)
